Isoquercitrin protects HUVECs against high glucose-induced apoptosis through regulating p53 proteasomal degradation
Isoquercitrin protects HUVECs against high glucose-induced apoptosis through regulating p53 proteasomal degradation. Libo Liu, et al. Int J Mol Med. 2021 Jul;48(1):122. PMC8121554, F6

Chemical structure of isoquercitrin and the proposed mechanisms of the protective effect of isoquercitrin in endothelial cells. (A) Structure of isoquercitrin. (B) Isoquercitrin modulates HG-induced apoptosis through a p53-medicated signaling pathway in endothelial cells. USP10, ubiquitin specific peptidase 10; p, phosphorylated; C-caspase 3, cleaved caspase 3.

Text mining of the figure suggests these Homo sapiens genes: BAX, BCL2, USP10
